Organism: Mus musculus

Ligands in cell-cell communication lists:
- Mbl2 (Mannose-binding protein C): listed by LIANA mouse consensus

Receptor: C1qb
Protein name: Complement C1q subcomponent subunit B